CASP6
Organism: Homo sapiens
Identifier: P55212
Protein name: Caspase-6

Regulation collected from pathway and interaction resources:
NUAK1 (NUAK family SNF1-like kinase 1) inhibits CASP6 [HPRD, PhosphoNetworks, PhosphoPoint, PhosphoSite, REACH, RLIMS-P, SIGNOR, Sparser, dbPTM, iPTMnet, phosphoELM; PMID 15273717, 22433863, 22483120, 24974292, 25343534, 27889207, 33986861]
CASP3 (Caspase-3) activates CASP6 [ACSN, BioGRID, Cui2007, ELM, HINT, HPRD, InnateDB, Lit-BM-17, SIGNOR, SPIKE, Wang; PMID 8900201, 18723680, 25241761, 9922454, 17899380]
CASP8 (Caspase-8) activates CASP6 [HINT, HPRD, KEGG, SIGNOR, SPIKE, Wang; PMID 11832478, 12232792, 8962078, 9727491, 18329793]
CASP9 (Caspase-9) activates (majority of sources) or inhibits CASP6 [CA1, Cui2007, KEGG, Macrophage, Wang; PMID 12097334, 9651578, 14686614, 16521476]
LMNA (Prelamin-A/C) acts on CASP6 [HPRD, Macrophage; PMID 11953316, 8978814, 16518869]
TP53 (Cellular tumor antigen p53) activates CASP6 [SPIKE, Wang; PMID 12089322, 18431400]
XIAP (E3 ubiquitin-protein ligase XIAP) inhibits CASP6 [HINT, InnateDB, Wang; PMID 15200957, 9545235]
CASP3 complex activates CASP6 [SIGNOR; PMID 9922454]
CASP8 complex activates CASP6 [SIGNOR; PMID 9727491]
PRKAA1 (5'-AMP-activated protein kinase catalytic subunit alpha-1) acts on CASP6 [PhosphoSite; PMID 15273717]
PRKAA2 (5'-AMP-activated protein kinase catalytic subunit alpha-2) acts on CASP6 [PhosphoSite; PMID 15273717]
PRKCZ (Protein kinase C zeta type) acts on CASP6 [HPRD, PhosphoPoint; PMID 11016947]
TP73 (Tumor protein p73) activates CASP6 [SPIKE; PMID 19788416]
Signalling regulators without a cited paper, each activates CASP6: APAF1, BDNF, CASP2, MYB, NGF, NGFR, SORT1 [Wang]
Signalling regulators without a cited paper, each inhibits CASP6: BIRC2, BIRC3, BIRC5 [Wang]
TP53 (Cellular tumor antigen p53) induces transcription of CASP6 [DoRothEA-reviews, ExTRI, GEREDB, DoRothEA confidence A; PMID 12089322, 16391794, 16518869, 18064040, 19897582, 24070868, 18431400]
FOXO1 (Forkhead box protein O1) induces transcription of CASP6 [TFactS; PMID 15632117]
hsa-miR-125b targets the mRNA of CASP6 [miRecords; PMID 18056640]
Phosphorylation at Ser257 by NUAK1 [HPRD, KEA, PhosphoNetworks, PhosphoSite, REACH, RLIMS-P, SIGNOR, Sparser, dbPTM, phosphoELM; PMID 15273717, 22483120, 24974292, 25343534, 27889207, 33986861]; PRKAA1 [KEA; PMID 15273717]; PRKAA2 [KEA; PMID 15273717]
Binding partners, no direction known: CASP6 [HINT, HuRI, InnateDB, IntAct, Lit-BM-17; PMID 12232792, 19694615, 20890311, 21820899, 21912678, 22433863, 22483120, 22683611, 22891250, 23227217, 24259468, 24419379, 30940883, 37104712, 8900201, 21988832, 25416956, 31515488, 32296183]; CASP7 [Cui2007, Wang]; CHD3 [HPRD, SPIKE; PMID 16169070]; HSPD1 [Cui2007, SPIKE; PMID 16189514]; MAPT [HINT, HPRD; PMID 12888622, 15356202]; TRAF1 [HPRD, InnateDB; PMID 11098060]

Intercellular roles and location: intracellular, receptor
SIGNOR pathways: COVID-19 Causal Network; SARS-COV APOPTOSIS